An enzyme

[Reaction]
  an aromatic amino acid + glyoxylate = an aromatic oxo acid + glycine

[Reactions in KEGG]
  Aromatic amino acid + Glyoxylate <=> Aromatic oxo acid + Glycine (R03121)

[Substrates]
  aromatic amino acid; glyoxylate

[Products]
  aromatic oxo acid; glycine

Name of this enzyme: aromatic-amino-acid---glyoxylate transaminase
EC 2.6.1.60
Class: Transferases > Transferring nitrogenous groups > Transaminases
Systematic name: aromatic-amino-acid:glyoxylate aminotransferase

[Comment]
  Phenylalanine, kynurenine, tyrosine and histidine can act as amino donors; glyoxylate, pyruvate and hydroxypyruvate can act as amino acceptors.

[History]
  EC 2.6.1.60 created 1978

[References]
  Harada I et al. Purification and characterization of aromatic-amino-acid-glyoxylate aminotransferase from monkey and rat liver. Hoppe Seylers Z Physiol Chem 359:481-8 (1978) PMID:25837
